Inclusion body myositis
Organism: Homo sapiens. WikiPathways WP5120.
Classified as: inclusion body myositis; muscle cell; disease pathway

Inclusion body myositis (IBM) is a rare muscle degeneration diseases. It is caused by presumably both genetic risk factors and environmental factors stimulated by increasing age. The mechanism of pathogenicity includes inflammation, ER stress/unfolded protein response, and disturbed autophagy, which leads to an accumulation of inclusions. The mechanism is similar to Alzheimer's disease and Parkinson's disease in neurons. This pathway is based on Figure 1 of Askanas V. et al. 2015.

How the pathway is wired (the order is not curated; it follows the arrows of the diagram):
1. [Calcium mediated T-cell apoptosis involved in inclusion body myositis] stimulates Autoimmunity
2. Autoimmunity stimulates [Inflammatory response pathway]
3. [Inflammatory response pathway] stimulates [Unfolded Protein Response (UPR)]
4. [Unfolded Protein Response (UPR)] stimulates [Inflammatory response pathway]
5. [Unfolded Protein Response (UPR)] inhibits [Autophagy]
6. [Unfolded Protein Response (UPR)] stimulates SIRT1
7. [Autophagy] stimulates Autophagosome
8. [Autophagy] stimulates Misfolded proteins
9. Misfolded proteins stimulates [Inflammatory response pathway]
10. Misfolded proteins stimulates [Unfolded Protein Response (UPR)]
11. Misfolded proteins stimulates [Autophagy]
12. Misfolded proteins stimulates Congophilic inclusions
13. SIRT1 stimulates NFKB1:NFKB2 complex
14. NFKB1:NFKB2 complex stimulates MSTN
15. [Proteasome degradation] stimulates Misfolded proteins
16. BACE1 stimulates AbPP (APP)
17. AbPP (APP) is converted to beta-APP
18. beta-APP stimulates Non-congophilic diffuse inclusions
19. beta-APP stimulates fibrillar beta-APP
20. beta-APP stimulates MAPT
21. beta-APP stimulates Signal transduction
22. beta-APP stimulates [Transcription]
23. beta-APP stimulates [Mitophagy]
24. beta-APP stimulates [Oxidative stress]
25. beta-APP stimulates Neuromuscular junction
26. fibrillar beta-APP stimulates Congophilic inclusions
27. fibrillar beta-APP stimulates Signal transduction
28. fibrillar beta-APP stimulates [Transcription]
29. fibrillar beta-APP stimulates [Mitophagy]
30. fibrillar beta-APP stimulates [Oxidative stress]
31. fibrillar beta-APP stimulates Neuromuscular junction
32. MAPT stimulates Paired helical filaments
33. Paired helical filaments stimulates Congophilic inclusions
34. PSEN1:NCSTN:PSENEN:PSEN2:Y-sectretase complex complex stimulates AbPP (APP)
35. Environmental factor stimulates Autoimmunity
36. Environmental factor stimulates [Inflammatory response pathway]
37. Environmental factor leads to Risk gene
38. Environmental factor leads to Aging
39. Risk gene stimulates Autoimmunity
40. Risk gene stimulates [Inflammatory response pathway]
41. Risk gene leads to Environmental factor
42. Risk gene leads to Aging
43. Aging stimulates [Autophagy]
44. Aging is converted to Environmental factor
45. Aging leads to Risk gene
46. Aging stimulates AbPP-mRNA (APP)
47. AbPP-mRNA (APP) -> AbPP (APP) (transcription/translation)

Members (11): BACE1, MSTN, SIRT1, PSEN1, NCSTN, MAPT, PSENEN, PSEN2, APP, NFKB1, NFKB2

Linked pathways: Proteasome degradation; Inflammatory response pathway; Mitophagy; Transcription; Unfolded Protein Response (UPR); Calcium mediated T-cell apoptosis involved in inclusion body myositis; Autophagy; Oxidative stress
Diagram labels: abnormal
Notes on components:
- Risk gene: Generalized, unknown risk genes
- Paired helical filaments: biological concept
- Congophilic inclusions: biological concept
- Autophagosome: biological concept
- Neuromuscular junction: biological concept
- Non-congophilic diffuse inclusions: biological concept
- Aging: biological process
- AbPP-mRNA (APP): APP, amyloid beta precursor protein
- Autoimmunity: biological concept
- beta-APP: group of toxic Ab42 oligomers
- Signal transduction: biological concept
- AbPP (APP): APP, amyloid beta precursor protein
- fibrillar beta-APP: group of toxic Ab42 oligomers
Literature for components:
- Congophilic inclusions: PMID 9483513
- Neuromuscular junction: PMID 10901230
References:
- Askanas V et al. (2000) Novel immunolocalization of alpha-synuclein in human muscle of inclusion-body myositis, regenerating and necrotic muscle fibers, and at neuromuscular junctions. J Neuropathol Exp Neurol. PMID 10901230
- Askanas V et al. (2015) Sporadic inclusion-body myositis: A degenerative muscle disease associated with aging, impaired muscle protein homeostasis and abnormal mitophagy. Biochim Biophys Acta. PMID 25241263
- Robertson TA et al. (1998) Age-related congophilic inclusions in the brains of apolipoprotein E-deficient mice. Neuroscience. PMID 9483513